Pathway figure: Action and resistance of TKIs
Paper: Update on the Treatment of Non-Small Cell Lung Carcinoma (NSCLC). Yousif A. Kariri, et al. J Clin Med. 2025 Oct;14(19). PMC12524700, F2

Caption: Mechanism of action and resistance of TKIs. PI3K-AKT, RAS, and SHP are essential TKIs drug target pathways. Human malignancies frequently exhibit deregulation of these pathways, which are prominent mediators of cell cycle development, proliferation, and apoptosis/cell survival. (A) Mechanism of action, dacomitinib blocks the PI3K/AKT pathway and thus promotes cell apoptosis, lorlatinib and osimertinib prevents both PI3K and RAS pathways, and hence enhances cell apoptosis. and (B) Durvalumab blocks the SHP pathway, and thus prevents cell survival. The resistance mechanisms are shown on the right-hand side
